Clinical promise of next-generation complement therapeutics
Clinical promise of next-generation complement therapeutics. Dimitrios C. Mastellos, et al. Nat Rev Drug Discov. ;18(9):707-729. PMC7340853, F3

a | Some autoimmune conditions show a pronounced complement involvement. In autoimmune haemolytic anaemia (AHIA) and cold agglutinin disease (CAD), recognition of red blood cells (RBCs) by autoantibodies (AAbs) activates the classical pathway (CP). Upon opsonization, formation of C3 and C5 convertases causes intravascular haemolysis (IVH). Clusters of erroneously glycosylated IgA can trigger the lectin pathway in IgA nephropathy (IgAN), whereas CP activation by anti-acetylcholine receptor (AChR) antibodies contributes to some forms of generalized myasthenia gravis (gMG). Finally, anti-neutrophil cytoplasmic antibodies (ANCA) may trigger the CP to generate C5a, which stimulates neutrophils and exacerbates the development of ANCA-associated vasculitis (ANCAV). All these conditions may contribute to localized tissue injury and inflammatory complications. Current trials focus on preventing lectin pathway initiation in IgAN (using anti-mannose-binding lectin-associated serine protease 2 (MASP2)), controlling CP activation and complement amplification in AIHA and CAD (using anti-C1s monoclonal antibodies (mAbs) or C3 inhibitors of the compstatin family) or C5aR1-mediated signalling in ANCAV (using C5aR1 antagonists). The anti-C5 mAb eculizumab is approved for the treatment of gMG. b | In paroxysmal nocturnal haemoglobinuria (PNH), the lack of glycosylphosphatidylinositol-anchored complement regulators on clonal populations of RBC predisposes to complement-mediated IVH. Whereas C5-targeted therapies effectively prevent IVH, they do not stop ongoing opsonization. This may potentially enable extravascular haemolysis (EVH), an unwanted effect that is expected to not occur with C3-targeted or convertase-targeted entities. Currently, compstatin analogues and small molecule Factor B (FB) and Factor D (FD) inhibitors are being evaluated for this purpose. c | Both C3 glomerulopathy (C3G) and atypical haemolytic syndrome (aHUS) are rare complement-mediated kidney disorders with diverse causes that are typically based on complement dysregulation. In C3G, the stabilization of soluble C3 convertases by C3 nephritic factor (C3Nef) often leads to C3 consumption with massive deposition of C3 fragments. Therapeutic options under consideration focus on preventing C3 convertase formation (FD inhibitors) or convertase-mediated C3 cleavage (compstatin and FB inhibitors). In aHUS, complement activation is initiated by certain hits; dysregulation by polymorphic surface regulators, the prevention of Factor H (FH) surface recognition by autoantibodies or the presence of gain-of-function components leads to activation of C5 with formation of C5a and membrane-attack complex (MAC) that cause tissue damage, inflammation and thrombotic microangiopathy (TMA), which by itself (for example, by release of haem from RBC) can act as a secondary hit for aHUS progression. Alongside the approved eculizumab, other C5-targeted entities and C5aR1 antagonists are evaluated for the treatment of aHUS. CR, complement receptor; PRR, pattern recognition receptor.

Text mining of the figure suggests these Mus musculus genes: Cad, Tic1, Hc1, mc, ac, C3, C5ar1, fd, fh
